PGB2 (cpd03543) in ModelSEED biochemistry

formula C20H29O4, charge -1, mass 333.0; SMILES CCCCC[C@H](O)/C=C/C1=C(C/C=C\CCCC(=O)[O-])C(=O)CC1; InChIKey PRFXRIUZNKLRHM-HKVRTXJWSA-M

Synonyms: (5Z,13E,15S)-15-hydroxy-9-oxoprosta-5,8(12),13-trien-1-oate; Prostaglandin B2; prostaglandin B2

KEGG C05954; MetaCyc CPD-24162; ChEBI 133391

Formed in:
- PGC2 => PGB2 (rxn03429)
- PGA2 => PGB2 (rxn59654)